Pathway: tetrahydrofolate interconversion
Organism: Leuconostoc citreum (strain KM20)

Class: One-carbon metabolism

Member: Formate--tetrahydrofolate ligase, gene fhs (LCK_00614), UniProt B1MY45, EC 6.3.4.3
  (6S)-5,6,7,8-tetrahydrofolate + formate + ATP = (6R)-10-formyltetrahydrofolate + ADP + phosphate [RHEA:20221]
  Evidence for the pathway: by sequence model
Member: Bifunctional protein FolD, gene folD (LCK_01322), UniProt B1N044, EC 1.5.1.5, 3.5.4.9
  (6R)-5,10-methylene-5,6,7,8-tetrahydrofolate + NADP(+) = (6R)-5,10-methenyltetrahydrofolate + NADPH [RHEA:22812]
  (6R)-5,10-methenyltetrahydrofolate + H2O = (6R)-10-formyltetrahydrofolate + H(+) [RHEA:23700]
  Function: Catalyzes the oxidation of 5,10-methylenetetrahydrofolate to 5,10-methenyltetrahydrofolate and then the hydrolysis of 5,10-methenyltetrahydrofolate to 10-formyltetrahydrofolate.
  Evidence for the pathway: by sequence model
Member: Serine hydroxymethyltransferase, gene glyA (LCK_00725), UniProt B1MYF5, EC 2.1.2.1
  (6R)-5,10-methylene-5,6,7,8-tetrahydrofolate + glycine + H2O = (6S)-5,6,7,8-tetrahydrofolate + L-serine [RHEA:15481]
  Cofactors: pyridoxal 5'-phosphate
  Location: Cytoplasm
  Evidence for the pathway: by sequence model
